ic_1306: Biomass and maintenance functions
Organism: Escherichia coli CFT073
4 reactions and 1 gene.

reaction | equation | compartment | EC | gene rule | PMID
BIOMASS_Ec_iJO1366_WT_53p95M: E. coli biomass objective function (iJO1366) - WT - with 53.95 GAM estimate | 0.000223 10-Formyltetrahydrofolate [cytosol] + 0.000223 2-Demethylmenaquinol 8 [cytosol] + 2.5e-05 [2Fe-2S] iron-sulfur cluster [cytosol] + 0.000248 [4Fe-4S] iron-sulfur cluster [cytosol] + 0.000223 5-Methyltetrahydrofolate [cytosol] + 0.000279 Acetyl-CoA [cytosol] + 0.000223 Adenosylcobalamin [cytosol] + 0.499149 L-Alanine [cytosol] + 0.000223 S-Adenosyl-L-methionine [cytosol] + 0.28742 L-Arginine [cytosol] + 0.234232 L-Asparagine [cytosol] + 0.234232 L-Aspartate [cytosol] + 54.12 ATP [cytosol] + 0.000116 Bis-molybdopterin guanine dinucleotide [cytosol] + 2e-06 Biotin [cytosol] + 0.004952 Calcium [cytosol] + 0.000223 Chorismate [cytosol] + 0.004952 Chloride [cytosol] + 0.002944 Cardiolipin (tetrahexadecanoyl, n-C16:0) [periplasm] + 0.00229 Cardiolipin (tetrahexadec-9-enoyl, n-C16:1) [periplasm] + 0.00118 Cardiolipin (tetraoctadec-11-enoyl, n-C18:1) [periplasm] + 0.000168 CoA [cytosol] + 2.4e-05 Co2+ [cytosol] + 0.008151 Core oligosaccharide lipid A [extracellular space] + 0.129799 CTP [cytosol] + 0.000674 Copper [cytosol] + 0.088988 L-Cysteine [cytosol] + 0.024805 DATP [cytosol] + 0.025612 DCTP [cytosol] + 0.025612 DGTP [cytosol] + 0.024805 DTTP [cytosol] + 0.000223 Enterochelin [cytosol] + 0.000223 FAD [cytosol] + 0.006388 Fe2+ [cytosol] + 0.007428 Iron (Fe3+) [cytosol] + 0.255712 L-Glutamine [cytosol] + 0.255712 L-Glutamate [cytosol] + 0.595297 Glycine [cytosol] + 0.154187 Glycogen [cytosol] + 0.000223 Reduced glutathione [cytosol] + 0.209121 GTP [cytosol] + 48.7529 H2O [cytosol] + 0.000223 Heme O [cytosol] + 0.092056 L-Histidine [cytosol] + 0.282306 L-Isoleucine [cytosol] + 0.18569 Potassium [cytosol] + 0.437778 L-Leucine [cytosol] + 3e-06 Lipoate (protein bound) [cytosol] + 0.333448 L-Lysine [cytosol] + 3.1e-05 Malonyl CoA [cytosol] + 0.149336 L-Methionine [cytosol] + 0.008253 Magnesium [cytosol] + 0.000223 5,10-Methylenetetrahydrofolate [cytosol] + 0.000658 Manganese [cytosol] + 7e-06 Molybdate [cytosol] + 7e-06 Molybdopterin cytosine dinucleotide [cytosol] + 7e-06 Molybdopterin guanine dinucleotide [cytosol] + 0.000223 Menaquinol 8 [cytosol] + 0.001345 Two linked disacharide tripeptide murein units (uncrosslinked, middle of chain) [periplasm] + 0.000605 Two disacharide linked murein units, tripeptide crosslinked tetrapeptide (A2pm->D-ala) (middle of chain) [periplasm] + 0.005381 Two linked disacharide tetrapeptide murein units (uncrosslinked, middle of chain) [periplasm] + 0.005448 Two disacharide linked murein units, tetrapeptide corsslinked tetrapeptide (A2pm->D-ala) (middle of chain) [periplasm] + 0.000673 Three disacharide linked murein units (tetrapeptide crosslinked tetrapeptide (A2pm->D-ala) & tetrapeptide corsslinked tetrapeptide (A2pm->D-ala)) (middle of chain) [periplasm] + 0.001787 NAD+ [cytosol] + 4.5e-05 NADH [cytosol] + 0.000112 NADP+ [cytosol] + 0.000335 NADPH [cytosol] + 0.012379 Ammonium [cytosol] + 0.000307 Nickel [cytosol] + 0.012366 Phosphatidylethanolamine (dihexadecanoyl, n-C16:0) [cytosol] + 0.031798 Phosphatidylethanolamine (dihexadecanoyl, n-C16:0) [periplasm] + 0.009618 Phosphatidylethanolamine (dihexadec-9enoyl, n-C16:1) [cytosol] + 0.024732 Phosphatidylethanolamine (dihexadec-9enoyl, n-C16:1) [periplasm] + 0.004957 Phosphatidylethanolamine (dioctadec-11-enoyl, n-C18:1) [cytosol] + 0.012747 Phosphatidylethanolamine (dioctadec-11-enoyl, n-C18:1) [periplasm] + 0.005707 Phosphatidylglycerol (dihexadecanoyl, n-C16:0) [cytosol] + 0.004892 Phosphatidylglycerol (dihexadecanoyl, n-C16:0) [periplasm] + 0.004439 Phosphatidylglycerol (dihexadec-9-enoyl, n-C16:1) [cytosol] + 0.003805 Phosphatidylglycerol (dihexadec-9-enoyl, n-C16:1) [periplasm] + 0.002288 Phosphatidylglycerol (dioctadec-11-enoyl, n-C18:1) [cytosol] + 0.001961 Phosphatidylglycerol (dioctadec-11-enoyl, n-C18:1) [periplasm] + 0.180021 L-Phenylalanine [cytosol] + 0.000223 Protoheme [cytosol] + 0.214798 L-Proline [cytosol] + 0.03327 Putrescine [cytosol] + 0.000223 Pyridoxal 5'-phosphate [cytosol] + 0.000223 Ubiquinol-8 [cytosol] + 0.000223 Riboflavin [cytosol] + 0.209684 L-Serine [cytosol] + 0.000223 Siroheme [cytosol] + 0.004126 Sulfate [cytosol] + 0.006744 Spermidine [cytosol] + 9.8e-05 Succinyl-CoA [cytosol] + 0.000223 5,6,7,8-Tetrahydrofolate [cytosol] + 0.000223 Thiamine diphosphate [cytosol] + 0.246506 L-Threonine [cytosol] + 0.055234 L-Tryptophan [cytosol] + 0.133993 L-Tyrosine [cytosol] + 5.5e-05 Undecaprenyl diphosphate [cytosol] + 0.140101 UTP [cytosol] + 0.411184 L-Valine [cytosol] + 0.000324 Zinc [cytosol] => 53.95 ADP [cytosol] + 53.95 H+ [cytosol] + 53.9459 Phosphate [cytosol] + 0.749831 Diphosphate [cytosol] | several | - | - | -
BIOMASS_Ec_iJO1366_core_53p95M: E. coli biomass objective function (iJO1366) - core - with 53.95 GAM estimate | 0.000223 10-Formyltetrahydrofolate [cytosol] + 2.6e-05 [2Fe-2S] iron-sulfur cluster [cytosol] + 0.000223 2-Octaprenyl-6-hydroxyphenol [cytosol] + 0.00026 [4Fe-4S] iron-sulfur cluster [cytosol] + 0.513689 L-Alanine [cytosol] + 0.000223 S-Adenosyl-L-methionine [cytosol] + 0.295792 L-Arginine [cytosol] + 0.241055 L-Asparagine [cytosol] + 0.241055 L-Aspartate [cytosol] + 54.1248 ATP [cytosol] + 0.000122 Bis-molybdopterin guanine dinucleotide [cytosol] + 2e-06 Biotin [cytosol] + 0.005205 Calcium [cytosol] + 0.005205 Chloride [cytosol] + 0.000576 CoA [cytosol] + 2.5e-05 Co2+ [cytosol] + 0.133508 CTP [cytosol] + 0.000709 Copper [cytosol] + 0.09158 L-Cysteine [cytosol] + 0.026166 DATP [cytosol] + 0.027017 DCTP [cytosol] + 0.027017 DGTP [cytosol] + 0.026166 DTTP [cytosol] + 0.000223 FAD [cytosol] + 0.006715 Fe2+ [cytosol] + 0.007808 Iron (Fe3+) [cytosol] + 0.26316 L-Glutamine [cytosol] + 0.26316 L-Glutamate [cytosol] + 0.612638 Glycine [cytosol] + 0.215096 GTP [cytosol] + 48.6015 H2O [cytosol] + 0.094738 L-Histidine [cytosol] + 0.290529 L-Isoleucine [cytosol] + 0.195193 Potassium [cytosol] + 0.019456 KDO(2)-lipid IV(A) [extracellular space] + 0.450531 L-Leucine [cytosol] + 0.343161 L-Lysine [cytosol] + 0.153686 L-Methionine [cytosol] + 0.008675 Magnesium [cytosol] + 0.000223 5,10-Methylenetetrahydrofolate [cytosol] + 0.000691 Manganese [cytosol] + 7e-06 Molybdate [cytosol] + 0.013894 Two disacharide linked murein units, pentapeptide crosslinked tetrapeptide (A2pm->D-ala) (middle of chain) [periplasm] + 0.001831 NAD+ [cytosol] + 0.000447 NADP+ [cytosol] + 0.013013 Ammonium [cytosol] + 0.000323 Nickel [cytosol] + 0.017868 Phosphatidylethanolamine (dihexadecanoyl, n-C16:0) [cytosol] + 0.045946 Phosphatidylethanolamine (dihexadecanoyl, n-C16:0) [periplasm] + 0.054154 Phosphatidylethanolamine (dihexadec-9enoyl, n-C16:1) [cytosol] + 0.02106 Phosphatidylethanolamine (dihexadec-9enoyl, n-C16:1) [periplasm] + 0.185265 L-Phenylalanine [cytosol] + 0.000223 Protoheme [cytosol] + 0.221055 L-Proline [cytosol] + 0.000223 Pyridoxal 5'-phosphate [cytosol] + 0.000223 Riboflavin [cytosol] + 0.215792 L-Serine [cytosol] + 0.000223 Siroheme [cytosol] + 0.004338 Sulfate [cytosol] + 0.000223 5,6,7,8-Tetrahydrofolate [cytosol] + 0.000223 Thiamine diphosphate [cytosol] + 0.253687 L-Threonine [cytosol] + 0.056843 L-Tryptophan [cytosol] + 0.137896 L-Tyrosine [cytosol] + 5.5e-05 Undecaprenyl diphosphate [cytosol] + 0.144104 UTP [cytosol] + 0.423162 L-Valine [cytosol] + 0.000341 Zinc [cytosol] => 53.95 ADP [cytosol] + 53.95 H+ [cytosol] + 53.9457 Phosphate [cytosol] + 0.773903 Diphosphate [cytosol] | several | - | - | -
ATPM: ATP maintenance requirement | ATP + H2O => ADP + H+ + Phosphate | cytosol | 3.6.1.5, 3.6.3.34, 3.6.3.20, 3.6.3.53, 3.6.3.8, 3.6.3.32, 3.6.4.12, 3.6.3.48, 3.6.3.40, 3.6.3.9, 3.6.3.23, 3.6.3.22, 3.6.3.54, 3.6.3.1, 3.6.1.8, 3.6.3.29, 3.6.3.17, 3.6.3.50, 3.6.3.39, 3.6.3.19, 3.6.3.4, 3.6.3.35, 3.6.3.16, 3.6.4.4, 3.6.3.37, 3.6.4.8, 3.6.3.31, 3.6.3.6, 3.6.4.5, 3.6.3.52, 3.6.3.2, 3.6.3.14, 3.6.3.51, 3.6.3.25, 3.6.3.38, 3.6.3.33, 3.6.3.43, 3.6.4.10, 3.6.4.13, 3.6.3.3, 3.6.3.10, 3.6.3.24, 3.6.3.44, 3.6.3.15, 3.6.3.5, 3.6.1.3, 3.6.1.15, 3.6.4.2, 3.6.4.3, 3.6.3.42, 3.6.3.11, 3.6.3.28, 3.6.3.30, 3.6.4.1, 3.6.4.11, 3.6.3.47, 3.6.4.6, 3.6.3.36, 3.6.3.21, 3.6.3.12, 3.6.3.18, 3.6.3.26, 3.6.3.27, 3.6.3.7, 3.6.4.9, 3.6.4.7, 3.6.3.46, 3.6.3.41, 3.6.3.49 | - | -
NTP1: Nucleoside-triphosphatase (ATP) | ATP + H2O => ADP + H+ + Phosphate | cytosol | 3.6.1.5, 3.6.3.34, 3.6.3.20, 3.6.3.53, 3.6.3.8, 3.6.3.32, 3.6.4.12, 3.6.3.48, 3.6.3.40, 3.6.3.9, 3.6.3.23, 3.6.3.22, 3.6.3.54, 3.6.3.1, 3.6.1.8, 3.6.3.29, 3.6.3.17, 3.6.3.50, 3.6.3.39, 3.6.3.19, 3.6.3.4, 3.6.3.35, 3.6.3.16, 3.6.4.4, 3.6.3.37, 3.6.4.8, 3.6.3.31, 3.6.3.6, 3.6.4.5, 3.6.3.52, 3.6.3.2, 3.6.3.14, 3.6.3.51, 3.6.3.25, 3.6.3.38, 3.6.3.33, 3.6.3.43, 3.6.4.10, 3.6.4.13, 3.6.3.3, 3.6.3.10, 3.6.3.24, 3.6.3.44, 3.6.3.15, 3.6.3.5, 3.6.1.3, 3.6.1.15, 3.6.4.2, 3.6.4.3, 3.6.3.42, 3.6.3.11, 3.6.3.28, 3.6.3.30, 3.6.4.1, 3.6.4.11, 3.6.3.47, 3.6.4.6, 3.6.3.36, 3.6.3.21, 3.6.3.12, 3.6.3.18, 3.6.3.26, 3.6.3.27, 3.6.3.7, 3.6.4.9, 3.6.4.7, 3.6.3.46, 3.6.3.41, 3.6.3.49 | C_RS24785 | -